Pathway figure: Emerging Role of Neural Cell-Derived Exosomes in Intercellular Communication in Health and Neurodegenerative Diseases
Paper: The Emerging Role of Neural Cell-Derived Exosomes in Intercellular Communication in Health and Neurodegenerative Diseases. Luyao Huo, et al. Front Neurosci. 2021;15:738442. PMC8438217, F2

Caption: Exosome-mediated physiological cross-talk of neural cells. All major types of neural cells including neurons, microglia, astrocytes, oligodendrocytes, and neural stem cells can secrete and take up exosomes. The communication of exosomes among neural cells can mediate various physiological processes in the CNS. The solid black arrows in the figure represent the direction of exosome transmission, and some of the identified functions for the pathway are labeled on the side. The release of exosomes is mainly modulated by neurotransmitter signals, pathogen components, inflammatory factors, and nutritional stimulation (ATP). These are implied by the dotted arrow in the figure. Exosomes secreted by neural cells can cross the BBB and mediate the communication between CNS and peripheral tissue, which makes exosomes have great potential in disease diagnosis and treatment.
